Pathway figure: Gab2 regulation by the Ras/ERK pathway
Paper: Extracellular Signal-Regulated Kinases 1 and 2 Phosphorylate Gab2 To Promote a Negative-Feedback Loop That Attenuates Phosphoinositide 3-Kinase/Akt Signaling. Xiaocui Zhang, et al. Mol Cell Biol. 2017 Apr 1;37(7):e00357-16. PMC5359424, F8

Caption: Schematic representation of Gab2 regulation by the Ras/ERK pathway. Shown is a schematic representation of the molecular mechanisms by which the Ras/ERK pathway regulates Gab2-dependent PI3K signaling in response to SCF and antigen-induced IgE receptor cross-linking.
